CNTF-induced gliosis in the retina after ONC and Pen1-C6DN + siCASP2 treatment
Combined suppression of CASP2 and CASP6 protects retinal ganglion cells from apoptosis and promotes axon regeneration through CNTF-mediated JAK/STAT signalling. Vasanthy Vigneswara, et al. Brain. 2014 Jun;137(6):1656-1675. PMC4032097, F9

Proposed mechanism of CNTF-induced gliosis in the retina after ONC and Pen1-C6DN + siCASP2 treatment. (A) After optic nerve crush alone, the low levels of injury-induced CNTF bind to the CNTF receptor and suboptimally activate the JAK/STAT pathway and, and hence little or no axon regeneration occurs. (B) After optic nerve crush and intravitreal delivery of Pen1-C6DN + siCASP2, however, glial activation occurs in response to both injury and the presence of Pen1-C6DN + siCASP2. This gliosis leads to CNTF release, which further stimulates reactive gliosis in an autocrine manner, enhancing CNTF release. In addition, treatment with Pen1-C6DN + siCASP2 also promotes release of proinflammatory cytokines from microglia that stimulate further release of CNTF from astrocytes and Müller cells. These high titres of CNTF activate the CNTF receptor and promote significant RGC axon regeneration through the JAK/STAT pathway. (C) In contrast, blocking the gp130 component of the CNTF receptor with MAB228 or blocking the JAK/STAT signalling pathway with AG490 blocks the autocrine response, suppresses proinflammatory cytokine-induced CNTF release leading to reduced CNTF titres, depressed reactive gliosis and hence RGC axon regeneration is prevented.

Text mining of the figure suggests these Homo sapiens genes: CASP6, CNTF, CASP2, CNTFR
